Organism: Clostridium acetobutylicum ATCC 824
Source: RegPrecise 3
Regulator type: RNA regulatory element
Size: 4 genes in 1 operons
Method: comparative genomics reconstruction; positions are relative to the first gene's start codon

Regulated operons:
- yurG-serA-CAC0016-serS. Element: ATAAACCGTTGAAGA... at -376 (score 108.2). Genes: yurG (CAC0014): Serine--pyruvate aminotransferase (EC 2.6.1.51); serA (CAC0015): D-3-phosphoglycerate dehydrogenase (EC 1.1.1.95); CAC0016: Related to HTH domain of SpoOJ/ParA/ParB/repB family, involved in chromosome partitioning; serS (CAC0017): Seryl-tRNA synthetase (EC 6.1.1.11).

Regulon: T-box(Ser) regulon
Biological process: Amino acid metabolism
Effector: Ser-tRNA
Regulator family: RF00230
Regulog: T-box(Ser) - Clostridiaceae
